Mirtazapine
organism not stated, Comparative Toxicogenomics Database, MeSH D000078785

Interactions in context:
- Mirtazapine binds to and results in increased activity of HTR1A protein (PMID 12897636, 16511872)
- Mirtazapine binds to and results in decreased activity of HTR2A protein (PMID 28623179)
